flexixanthin biosynthesis (MetaCyc pathway; reactions matched in BKMS-react)

- 1-hydroxycarotenoid 3,4-desaturase (EC 1.3.99.27); phytoene desaturase (3,4-didehydrolycopene-forming) (EC 1.3.99.30); 1-hydroxy-2-isopentenylcarotenoid 3,4-desaturase (EC 1.3.99.37): 1-hydroxy-1,2-dihydrolycopene + acceptor = 1-hydroxy-3,4-didehydro-1,2-dihydrolycopene + reduced acceptor
   note: natural substrates, generic
   ids: KEGG R07520; MetaCyc RXN-11647; BRENDA BR49672
- carotenoid 1,2-hydratase (EC 4.2.1.131): 1-hydroxy-1,2-dihydrolycopene = lycopene + H2O
   note: In |FRAME: TAX-28068| |CITS: [12745254]| and |FRAME: TAX-1058| |CITS: [21590288]| both |FRAME: CPD-11447| and |FRAME: CPD-13714| are formed, whereas |FRAME: TAX-1061| |CITS: [12745254]| only gives |FRAME: CPD-11447|. Also acts on |FRAME: NEUROSPORENE| giving |FRAME: CPD-11463| with both organism but only |FRAME: CPD-12626| with |FRAME: TAX-28068|.; natural substrates
   ids: KEGG R07519; MetaCyc RXN-10643; SABIO-RK 15627; BRENDA BR49811
- lycopene beta-cyclase (EC 5.5.1.19) [Arabidopsis thaliana LCY1]: 3,4-didehydrorhodopin = myxocoxanthin
   note: natural substrates
   ids: MetaCyc RXN-19178
- beta-carotene 4-ketolase (EC 1.14.99.63): myxocoxanthin + reduced two electron carrier + dioxygen = deoxyflexixanthin + oxidized electron carrier + H2O
   note: natural substrates, generic
   ids: MetaCyc RXN-19179
- beta-carotene 3-hydroxylase (EC 1.14.15.24) [Arabidopsis thaliana BETA-OHASE 1, BETA-OHASE 2]: deoxyflexixanthin + reduced two electron carrier + dioxygen = flexixanthin + oxidized electron carrier + H2O
   note: natural substrates, generic
   ids: MetaCyc RXN-19183
Gene names in square brackets are Swiss-Prot proteins with that EC number.